Relations of Homo sapiens CLCA2 in Comparative Toxicogenomics Database, through Pathway Commons
Pathway Commons computed the links between genes from records about chemicals. Many just mean that two genes share a chemical or a treatment in the cited papers.

CLCA2 has its expression controlled by TGFB1 [PMID 30165855].
CLCA2 has its state changed by CXCL8 [PMID 25435355, 28238931]; HSPA1A [PMID 25435355, 31730894].
CLCA2 is affected by 17beta-estradiol [PMID 30165855]; 2,2',5,5'-tetrachlorobiphenyl [PMID 36804509]; Arsenic Trioxide [PMID 26705709]; S-(1,2-dichlorovinyl)-L-cysteine [PMID 35811015]; aflatoxin B1 [PMID 22100608]; benzo[a]pyrene [PMID 22316170, 25435355, 32234424]; cadmium atom [PMID 21120746]; cisplatin [PMID 27392435]; ethyl methanesulfonate [PMID 23649840]; fonofos [PMID 22847954]; formaldehyde [PMID 23649840, 28937961]; lipopolysaccharide [PMID 35811015]; lucanthone [PMID 21148553]; methyl methanesulfonate [PMID 23649840]; parathion [PMID 22847954]; perfluorohexanesulfonic acid [PMID 25812627]; perfluorooctanoic acid [PMID 25812627]; sodium arsenite [PMID 34032870]; terbufos [PMID 22847954].